Drug: Quisinostat hydrochloride (USAN)
KEGG drug D10322

Properties
Formula: C21H26N6O2. HCl
Exact mass: 430.1884
Mol weight: 430.93

Efficacy
Antineoplastic, Histone deacetylase inhibitor

Pathways of the targets
Cell cycle (hsa04110)
Notch signaling pathway (hsa04330)
Pathways in cancer (hsa05200)

Class
Antineoplastic
DG03133  Histone deacetylase inhibitor

Classification
Drug groups > Antineoplastic > DG03133  Histone deacetylase inhibitor > DG01407  Quisinostat
Target-based classification of drugs > Enzymes > Hydrolases (EC3) > Histone deacetylase > HDAC

Comment
Chemical structure group: DG01407

Cross-references
PubChem: 163312352
